tubulin, beta (beta tubulin)
Signalling relations curated in SPIKE. Organism: Homo sapiens.
beta tubulin isoforms

- Family with members: TUBB, TUBB6, TUBB7P, TUBB1, TUBB2A, TUBB2B, TUBB4A, TUBB4B, TUBB3